A compound

Properties
* Formula: C19H32O
* Exact mass: 276.2453
* Mol weight: 276.4568

Classification
* Compounds with biological roles > Steroids > 19-Carbon atoms > Androstane derivatives

The compound described above: 3-Androstanol
KEGG compound C15638
Also called: 5alpha-Androstan-3alpha-ol; Androstanol

Cross-references
* CAS: 7657-50-3
* PubChem: 17396628
* ChEBI: 79998
* NIKKAJI: J81.433D
